# aripiprazole
Type: chemical
Organism: Homo sapiens
Identifier: CHEBI:31236

Targets:
aripiprazole (chemical) up-regulates the activity of DRD2 by chemical activation. PMID 22025698